# 1,2-beta-D-fructan:1,2-beta-D-fructan 1F-beta-D-fructosyltransferase
KEGG reaction R06183

## Equation
G10497(m) + G10497(n) <=> G10497(m-1) + G10497(n+1)

## Enzymes
2,1-fructan:2,1-fructan 1-fructosyltransferase (EC 2.4.1.100)

## Comment
Same as: R04193
